palmitoleoyl-CoA(4-) (Homo sapiens): relations recorded in Recon X
The pairs below are inferred automatically from reactions and complexes. Any citations are for those, not for the pair itself.

palmitoleoyl-CoA(4-) is produced from 3-oxooleoyl-CoA; coenzyme A(4-) [PMID 1735445, 1988962, 2355017, 6361812, 7892212, 8584017 and 2 more]; ferrocytochrome b5 [PMID 15907797, 17530838, 18286258]; palmitoleate [PMID 8584017, 9784915, 10479480]; palmitoyl-CoA(4-) [PMID 15907797, 17530838, 18286258].
palmitoleoyl-CoA(4-) is used to produce 3-oxooleoyl-CoA; ATP(4-) [PMID 8584017, 9784915, 10479480]; coenzyme A(4-) [PMID 1735445, 1988962, 2355017, 6361812, 7892212, 8584017 and 3 more]; ferrocytochrome b5 [PMID 15907797, 17530838, 18286258]; palmitoleate [PMID 8584017, 9784915, 10479480]; palmitoyl-CoA(4-) [PMID 15907797, 17530838, 18286258].
palmitoleoyl-CoA(4-) reacts with (R)-carnitine [PMID 1735445, 1988962, 2355017, 6361812, 7892212]; Diphosphate [PMID 8584017, 9784915, 10479480]; FAD [PMID 1047780, 8973539, 11135616]; acetyl-CoA(4-); adenosine 5'-monophosphate [PMID 8584017, 9784915, 10479480]; ferricytochrome b5 [PMID 15907797, 17530838, 18286258]; malonyl-CoA(5-) [PMID 10970790].